Reaction: Cytoplasmic O antigen group O:17 repeat unit on undecaprenyl diphosphate carrier [side 1] = Cytoplasmic O antigen group O:17 repeat unit on undecaprenyl diphosphate carrier [side 2]
Mass and charge balanced. Transport between compartments.

The same reaction in each source database:
- BiGG: Cytoplasmic O antigen group O:17 repeat unit on undecaprenyl diphosphate carrier [periplasm] = Cytoplasmic O antigen group O:17 repeat unit on undecaprenyl diphosphate carrier [cytosol]

Names: O antigen flippase

Source identifiers: BiGG OA17F
MetaNetX MNXR159849
